Procambial_meristem, metaxylem, protoxylem, seedling
Zea mays, GreenCells

Tissue: seedling

Published markers (1):
- Zm00001d046112:  -; https://doi.org/10.1016/j.cell.2021.04.014
